Pathway figure: Proteomic alterations in early stage cervical cancer
Paper: Proteomic alterations in early stage cervical cancer. Coşkun Güzel, et al. Oncotarget. 2018 Apr 6;9(26):18128-18147. PMC5915062, Figure 2
Text mining of the figure suggests these Homo sapiens genes: SERPINH1, KAT7, WDHD1, ANP32A, RABL6, RFC1, CDC7, FEN1, POLD1, RB1, MCM6, PCLAF, KDM5A, MCM4, S100P, MCMBP, MCM3, ORC2, PAX8, ESR1, LMNB2, PLAA, FOXK2, XBP1, TOP1, TPR, ERP29, PCM1

Caption: Pathway analysis indicated that the network “DNA Replication, Recombination, and Repair”, containing fourteen out of the 30 significant proteins, is up-regulated. The network itself consists of 35 proteins. The up-regulated proteins in early stage cervical cancer are marked red, while those that that were down-regulated were not identified in this pathway. The intensity of the color relates to fold-change. Proteins indicated with a red asterisk were found by LCM, although not differential. Benjamini-Hochberg analysis of the same data resulted in two more proteins (encircled in purple) belonging to this network (MCM5 and WDHD1). The symbols shown in the network are explained at http://www.qiagenbioinformatics.com/products/ingenuity-pathway-analysis
